Pathway figure: Examples of functions of human disease-related retrocopies
Paper: Not So Dead Genes—Retrocopies as Regulators of Their Disease-Related Progenitors and Hosts. Joanna Ciomborowska-Basheer, et al. Cells. 2021 Apr;10(4):912. PMC8071448, F2
Text mining of the figure suggests these Homo sapiens genes: HNRNPA1, HMGA1, CP, PTENP1, PTEN, INSR, RACGAP1

Caption: Examples of functions of human disease-related retrocopies. (A) RNA-mediated epigenetic regulation. POU5F1P5 along with G9a and Ezh2 proteins create silencing complex that inhibits transcription of POU5F1. The complex can become blocked when proteins PURA and NCL bind to the POU5F1P5. (B) Splicing regulation. Antisense transcript of retrocopy AC021224.1-201 can bind to the parental gene hnRNPA1 and mask the 5′ splice site in the sixth intron. (C) Sponging miRNA. Under cancer condition, decreased expression level of retrocopy PTENP1 contributes to increased miRNA binding to the PTEN and drives the suppressor gene on the degradation pathway. In turn, binding miRNAs to the highly expressed RACGAP1P allows for expression of oncogene RACGAP1. (D) Competition for stabilizing factors. Elevated expression of HMGA1-p (HMGA1P8) results in destabilization of parental gene mRNA by effective competition for a trans-acting cytoplasmic protein critical to mRNA stability. Low expression level of HMGA1 gene contributes to decreased expression of the INSR gene which consequently manifests itself in insulin resistance. (E) Fusion transcripts. High sequence similarity between AKIRIN1 and its retrocopy retro_hsap_4692, nested in the host gene OPHN1 may lead to non-allelic recombination and fusion transcript formed by AKIRIN1 and OPHN1.
